Organism: Hahella chejuensis (strain KCTC 2396)

Member: 3-ketoacyl-CoA thiolase, gene fadA (HCH_04754), UniProt Q2SD23, EC 2.3.1.16
  an acyl-CoA + acetyl-CoA = a 3-oxoacyl-CoA + CoA [RHEA:21564]
  Location: Cytoplasm
  Evidence for the pathway: by sequence model

Pathway: fatty acid beta-oxidation (lipid metabolism) in Hahella chejuensis (strain KCTC 2396).
